8-fluoro-12-(4-methylpiperazin-1-yl)-6H-(1)benzothieno(2,3-b)(1,5)benzodiazepine
Rattus norvegicus, Comparative Toxicogenomics Database, MeSH C434584

Interactions in context:
- 8-fluoro-12-(4-methylpiperazin-1-yl)-6H-(1)benzothieno(2,3-b)(1,5)benzodiazepine inhibits the reaction [SCH 23390 binds to DRD1 protein] (PMID 11927170)
- 8-fluoro-12-(4-methylpiperazin-1-yl)-6H-(1)benzothieno(2,3-b)(1,5)benzodiazepine inhibits the reaction [Spiperone binds to DRD2 protein] (PMID 11927170)
- 8-fluoro-12-(4-methylpiperazin-1-yl)-6H-(1)benzothieno(2,3-b)(1,5)benzodiazepine inhibits the reaction [Pyrilamine binds to HRH1 protein] (PMID 11927170)
- 8-fluoro-12-(4-methylpiperazin-1-yl)-6H-(1)benzothieno(2,3-b)(1,5)benzodiazepine affects the reaction [8-Hydroxy-2-(di-n-propylamino)tetralin binds to HTR1A protein] (PMID 11927170)
- 8-fluoro-12-(4-methylpiperazin-1-yl)-6H-(1)benzothieno(2,3-b)(1,5)benzodiazepine inhibits the reaction [Ketanserin binds to HTR2A protein] (PMID 11927170)

Effects on cell and tissue processes:
- 8-fluoro-12-(4-methylpiperazin-1-yl)-6H-(1)benzothieno(2,3-b)(1,5)benzodiazepine affects chemical synaptic transmission, in Prefrontal Cortex, Pyramidal Cells (PMID 12619040)
